Ortholog: type IV secretion system protein VirB9
KEGG ortholog K03204
Symbol: virB9, lvhB9

Pathways
Bacterial secretion system (map03070)

Functional classification
KEGG Orthology (KO) > Brite Hierarchies > Protein families: signaling and cellular processes > Secretion system
Secretion system > Type IV secretion system > Conjugal DNA-protein transfer (VirB/D) protein

Cross-references
COG: COG3504
TC: 3.A.7

References
Shirasu K et al. Characterization of the virB operon of an Agrobacterium tumefaciens Ti plasmid: nucleotide sequence and protein analysis. Mol Microbiol 4:1153-63 (1990) PMID:2233252
